Wall teichoic acid
KEGG compound C21812
Also called: [(2-GlcNAc)-Rib-ol-P]n-[Gro-P]m-beta-ManNAc-(1->4)-alpha-GlcNAc-P-peptidoglycan

Properties
* Formula: (C36H59N4O26P(C2H5O5P)m(C13H24NO12P)n)l

Reactions
* Wall teichoic acid + n H2O <=> Wall teichoic acid + n D-Alanine (R11965, EC 3.1.1.103)

Comment
* Representative chemical structure of wall teichoic acid from Staphylococcus aureus (m=1-3 and n=20-40).
